Curated chemical-gene interactions, Comparative Toxicogenomics Database (part 3 of 3)
Organism: Homo sapiens

- Sorafenib promotes the reaction [the compound results in decreased cell population proliferation], in Kidney, Cell Line, Tumor (PMID 29843133)
- TNFRSF10B protein affects the reaction [the compound results in decreased cell population proliferation], in Breast, Neoplastic Stem Cells (PMID 24552774)
- TNFRSF10B protein affects the reaction [the compound results in decreased cell population proliferation], in Breast, Neoplastic Stem Cells, Cells, Cultured (PMID 24552774)
- WNT7A protein affects the reaction [the compound results in decreased cell population proliferation], in Ovary, Cell Line, Tumor (PMID 25174399)
- the compound results in decreased cellular metabolic process, in Endometrium, Cell Line, Transformed (PMID 30329025)
- the compound results in decreased cellular metabolic process, in HeLa Cells (PMID 33961950)
- the compound results in decreased cellular metabolic process, in MCF-7 Cells (PMID 33961950)
- the compound results in decreased cellular metabolic process, in Pancreas, Cell Line, Tumor (PMID 35115509)
- the compound results in increased cellular response to DNA damage stimulus, in HCT116 Cells (PMID 19591892)
- the compound results in increased cellular response to DNA damage stimulus, in Hep G2 Cells (PMID 19591892)
- JUN protein affects the reaction [the compound results in increased cellular response to ionizing radiation], in Lung, Cell Line, Tumor (PMID 24750999)
- JUN protein affects the reaction [[the compound results in increased cellular response to ionizing radiation] which results in increased cleavage of PARP1 protein], in Lung, Cell Line, Tumor (PMID 24750999)
- the compound results in increased cellular response to ionizing radiation, in Lung, Cell Line, Tumor (PMID 24750999)
- the compound results in increased cellular response to ionizing radiation, in HCT116 Cells (PMID 24750999)
- [the compound results in increased cellular response to ionizing radiation] which results in increased cleavage of CASP3 protein, in Lung, Cell Line, Tumor (PMID 24750999)
- [the compound results in increased cellular response to ionizing radiation] which results in increased cleavage of PARP1 protein, in Lung, Cell Line, Tumor (PMID 24750999)
- [the compound results in increased cellular response to ionizing radiation] which results in increased phosphorylation of JUN protein, in Lung, Cell Line, Tumor (PMID 24750999)
- [the compound results in increased cellular response to ionizing radiation] which results in increased phosphorylation of JUN protein, in HCT116 Cells (PMID 24750999)
- [the compound co-treated with Oxygen deficiency] results in decreased DNA methylation, in Neurons, Cell Line, Transformed (PMID 36318118)
- [[the compound co-treated with Oxygen deficiency] results in decreased DNA methylation] which results in increased hypomethylation of CpG island, in Neurons, Cell Line, Transformed (PMID 36318118)
- the compound results in decreased DNA topoisomerase type II (double strand cut, ATP-hydrolyzing) activity, in Skin, Cell Line, Tumor (PMID 36870549)
- the compound results in decreased epithelial to mesenchymal transition, in Pancreas, Cell Line, Tumor (PMID 35115509)
- the compound affects glutamate metabolic process, in Neurons, Cell Line, Transformed, Intracellular Space (PMID 36318118)
- the compound affects glutamine metabolic process, in Neurons, Cell Line, Transformed, Intracellular Space (PMID 36318118)
- [the compound affects glutamine metabolic process] which results in decreased abundance of Glutamic Acid, in Neurons, Cell Line, Transformed, Intracellular Space (PMID 36318118)
- [the compound affects glutamine metabolic process] which results in decreased abundance of Glutamine, in Neurons, Cell Line, Transformed, Intracellular Space (PMID 36318118)
- the compound affects lactate metabolic process, in Neurons, Cell Line, Transformed, Intracellular Space (PMID 36318118)
- [the compound affects lactate metabolic process] which results in decreased abundance of Lactic Acid, in Neurons, Cell Line, Transformed, Intracellular Space (PMID 36318118)
- DNM1L protein affects the reaction [the compound results in decreased mitochondrion organization], in HeLa Cells (PMID 21871175)
- the compound results in decreased mitochondrion organization, in HeLa Cells (PMID 21871175)
- the compound results in increased mitotic G1/S transition checkpoint signaling, in Mouth Mucosa, Cell Line, Tumor (PMID 29031202)
- the compound affects NAD metabolic process, in Neurons, Cell Line, Transformed, Intracellular Space (PMID 36318118)
- the compound affects NAD metabolic process, in Neurons, Cell Line, Transformed (PMID 36318118)
- [the compound affects NAD metabolic process] which results in increased abundance of NAD, in Neurons, Cell Line, Transformed, Intracellular Space (PMID 36318118)
- [the compound affects NAD metabolic process] which results in increased abundance of NAD, in Neurons, Cell Line, Transformed (PMID 36318118)
- the compound inhibits the reaction [Oxygen deficiency affects NAD metabolic process], in Neurons, Cell Line, Transformed (PMID 36318118)
- [TP53 protein results in decreased susceptibility to the compound] which results in increased negative regulation of apoptotic process, in HCT116 Cells (PMID 30258081)
- [TP53 protein results in decreased susceptibility to the compound] which results in increased negative regulation of apoptotic process, in Fibroblasts, Cells, Cultured (PMID 30258081)
- the compound results in increased negative regulation of ATP biosynthetic process, in HCT116 Cells (PMID 30258081)
- TP53 gene mutant form inhibits the reaction [the compound results in increased negative regulation of ATP biosynthetic process], in HCT116 Cells (PMID 30258081)
- the compound results in increased negative regulation of cell migration, in Mouth Mucosa, Cell Line, Tumor (PMID 29031202)
- ALOX12B protein inhibits the reaction [the compound results in increased negative regulation of cell population proliferation], in HCT116 Cells (PMID 30258081)
- ALOX5 protein inhibits the reaction [the compound results in increased negative regulation of cell population proliferation], in HCT116 Cells (PMID 30258081)
- bicalutamide promotes the reaction [the compound results in increased negative regulation of cell population proliferation], in Prostate, Cell Line, Tumor (PMID 28500234)
- carboprostacyclin inhibits the reaction [the compound results in increased negative regulation of cell population proliferation], in HCT116 Cells (PMID 30258081)
- the compound analog promotes the reaction [Sorafenib results in increased negative regulation of cell population proliferation], in Liver, Cell Line, Tumor (PMID 28284560)
- the compound analog results in increased negative regulation of cell population proliferation, in Liver, Cell Line, Tumor (PMID 28284560)
- [the compound co-treated with bicalutamide] results in increased negative regulation of cell population proliferation, in Prostate, Cell Line, Tumor (PMID 28500234)
- the compound promotes the reaction [Sorafenib results in increased negative regulation of cell population proliferation], in Liver, Cell Line, Tumor (PMID 28284560)
- the compound results in increased negative regulation of cell population proliferation, in Mouth Mucosa, Cell Line, Tumor (PMID 29031202)
- the compound results in increased negative regulation of cell population proliferation, in Prostate, Cell Line, Tumor (PMID 28500234)
- the compound results in increased negative regulation of cell population proliferation, in Liver, Cell Line, Tumor (PMID 28284560)
- the compound results in increased negative regulation of cell population proliferation, in HCT116 Cells (PMID 30258081)
- TP53 gene mutant form promotes the reaction [the compound results in increased negative regulation of cell population proliferation], in HCT116 Cells (PMID 30258081)
- [TP53 gene mutant form results in increased susceptibility to the compound] which results in increased negative regulation of cell population proliferation, in Mammary Glands, Human, Cell Line, Tumor (PMID 30258081)
- [TP53 gene mutant form results in increased susceptibility to the compound] which results in increased negative regulation of cell population proliferation, in Ovary, Cell Line, Tumor (PMID 30258081)
- the compound results in increased negative regulation of ligase activity, in HCT116 Cells (PMID 30258081)
- IGF1R protein affects the reaction [the compound results in increased negative regulation of mitotic cell cycle], in Ovary, Cell Line, Tumor (PMID 27497986)
- the compound results in increased negative regulation of mitotic cell cycle, in Ovary, Cell Line, Tumor (PMID 27497986)
- the compound results in increased negative regulation of mitotic cell cycle, in Bone and Bones, Cell Line, Tumor (PMID 25634333)
- the compound results in increased negative regulation of mitotic cell cycle, in Kidney, Cell Line, Tumor (PMID 29843133)
- the compound results in increased negative regulation of phosphatidylinositol 3-kinase signaling, in Synovial Membrane, Fibroblasts, Cells, Cultured (PMID 26703449)
- the compound results in increased negative regulation of protein serine/threonine kinase activity, in HCT116 Cells (PMID 30258081)
- [the compound co-treated with Atorvastatin] results in increased negative regulation of response to wounding, in Colon, Cell Line, Tumor (PMID 36008464)
- [the compound co-treated with Fluvastatin co-treated with Lovastatin] results in increased negative regulation of response to wounding, in Colon, Cell Line, Tumor (PMID 36008464)
- [the compound results in decreased expression of S100A4 mRNA] inhibits the reaction [MACC1 protein results in increased negative regulation of response to wounding], in Colon, Cell Line, Tumor (PMID 36008464)
- the compound results in increased neuron differentiation, in Neurons, Cell Line, Transformed (PMID 36318118)
- [the compound results in increased neuron differentiation] which results in increased neuron projection, in Neurons, Cell Line, Transformed (PMID 36318118)
- [Oxygen deficiency co-treated with the compound] results in increased neuron differentiation, in Neurons, Cell Line, Transformed (PMID 36318118)
- [[Oxygen deficiency co-treated with the compound] results in increased neuron differentiation] which results in increased neuron projection, in Neurons, Cell Line, Transformed (PMID 36318118)
- CB-839 inhibits the reaction [the compound results in increased neuron projection], in Neurons, Cell Line, Transformed (PMID 36318118)
- the compound results in increased neuron projection, in Neurons, Cell Line, Transformed (PMID 36318118)
- [Oxygen deficiency co-treated with the compound] results in increased neuron projection, in Neurons, Cell Line, Transformed (PMID 36318118)
- [the compound binds to Polyethyleneimine] which results in increased nuclear fragmentation involved in apoptotic nuclear change, in Lung, Cell Line, Tumor (PMID 25988281)
- the compound inhibits the reaction [[CSF1R protein co-treated with TNFSF11 protein] results in increased osteoclast differentiation], in Bone Marrow, Macrophages (PMID 26792726)
- the compound results in increased positive regulation of apoptotic DNA fragmentation, in Synovial Membrane, Fibroblasts, Cells, Cultured (PMID 26703449)
- 1,2-bis(2-aminophenoxy)ethane N,N,N',N'-tetraacetic acid acetoxymethyl ester inhibits the reaction [the compound results in increased positive regulation of apoptotic process], in HCT116 Cells (PMID 30258081)
- Acetylcysteine inhibits the reaction [the compound results in increased positive regulation of apoptotic process], in Synovial Membrane, Fibroblasts, Cells, Cultured (PMID 26703449)
- Chloroquine promotes the reaction [the compound results in increased positive regulation of apoptotic process], in T-Lymphocytes, Cell Line, Transformed (PMID 26116531)
- [enzalutamide co-treated with the compound] results in increased positive regulation of apoptotic process, in Prostate, Cell Line, Tumor (PMID 25970160)
- the compound results in increased positive regulation of apoptotic process, in T-Lymphocytes, Cell Line, Transformed (PMID 26116531)
- the compound results in increased positive regulation of apoptotic process, in Prostate, Cell Line, Tumor (PMID 25970160)
- the compound results in increased positive regulation of apoptotic process, in Bone and Bones, Cell Line, Tumor (PMID 25634333)
- the compound results in increased positive regulation of apoptotic process, in Mouth Mucosa, Cell Line, Tumor (PMID 29031202)
- the compound results in increased positive regulation of apoptotic process, in Fibroblasts, Cells, Cultured (PMID 30258081)
- the compound results in increased positive regulation of apoptotic process, in Ovary, Cell Line, Tumor (PMID 30258081)
- the compound results in increased positive regulation of apoptotic process, in Skin, Cell Line, Tumor (PMID 36870549)
- TP53 protein mutant form promotes the reaction [the compound results in increased positive regulation of apoptotic process], in Embryo, Mammalian, Fibroblasts, Cells, Cultured (PMID 30258081)
- TP53 protein mutant form promotes the reaction [the compound results in increased positive regulation of apoptotic process], in Ovary, Cell Line, Tumor (PMID 30258081)
- [the compound co-treated with bicalutamide] results in increased positive regulation of cell death, in Prostate, Cell Line, Tumor (PMID 28500234)
- the compound promotes the reaction [[[2,2',2''-terpyridine binds to Palladium binds to Chlorine] which binds to Saccharin] which results in increased positive regulation of cell death], in MCF-7 Cells, Neoplastic Stem Cells (PMID 26234907)
- the compound promotes the reaction [Coordination Complexes results in increased positive regulation of cell death], in MCF-7 Cells, Neoplastic Stem Cells (PMID 26234907)
- the compound results in increased positive regulation of cell death, in Hepatocytes, Cell Line, Tumor (PMID 25633564)
- the compound results in increased positive regulation of cell death, in Mammary Glands, Human, Cell Line, Tumor (PMID 26643609, 30258081)
- the compound results in increased positive regulation of cell death, in MCF-7 Cells, Neoplastic Stem Cells (PMID 26234907)
- the compound results in increased positive regulation of cell death, in Prostate, Cell Line, Tumor (PMID 28500234)
- TP53 gene mutant form promotes the reaction [the compound results in increased positive regulation of cell death], in Mammary Glands, Human, Cell Line, Tumor (PMID 30258081)
- enzalutamide promotes the reaction [the compound results in decreased positive regulation of cell migration], in Prostate, Cell Line, Tumor (PMID 25970160)
- the compound inhibits the reaction [[Lapatinib results in decreased susceptibility to Lapatinib] which results in increased positive regulation of cell migration], in Mammary Glands, Human, Cell Line, Tumor (PMID 26643609)
- the compound results in decreased positive regulation of cell migration, in Prostate, Cell Line, Tumor (PMID 25970160)
- [enzalutamide co-treated with the compound] results in decreased positive regulation of cell population proliferation, in Prostate, Cell Line, Tumor (PMID 25970160)
- the compound inhibits the reaction [EGF protein results in increased positive regulation of cell population proliferation], in Intestine, Large, Cell Line, Tumor (PMID 30779072)
- the compound inhibits the reaction [[Lapatinib results in decreased susceptibility to Lapatinib] which results in increased positive regulation of cell population proliferation], in Mammary Glands, Human, Cell Line, Tumor (PMID 26643609)
- the compound results in decreased positive regulation of cell population proliferation, in Prostate, Cell Line, Tumor (PMID 25970160)
- the compound results in decreased positive regulation of cell population proliferation, in Mammary Glands, Human, Cell Line, Tumor (PMID 26643609, 28426875)
- the compound results in decreased positive regulation of cell population proliferation, in Intestine, Large, Cell Line, Tumor (PMID 27338550)
- the compound results in decreased positive regulation of cell population proliferation, in Fibroblasts, Cells, Cultured (PMID 27338550)
- [TP53 protein results in decreased susceptibility to the compound] which results in increased positive regulation of cell population proliferation, in HCT116 Cells (PMID 30258081)
- [TP53 protein results in decreased susceptibility to the compound] which results in increased positive regulation of cell population proliferation, in Fibroblasts, Cells, Cultured (PMID 30258081)
- the compound results in increased positive regulation of cellular response to drug, in Prostate, Cell Line, Tumor (PMID 25970160)
- [the compound results in increased positive regulation of cellular response to drug] which results in increased susceptibility to enzalutamide, in Prostate, Cell Line, Tumor (PMID 25970160)
- 1,2-bis(2-aminophenoxy)ethane N,N,N',N'-tetraacetic acid acetoxymethyl ester inhibits the reaction [the compound results in increased positive regulation of cytosolic calcium ion concentration], in HCT116 Cells (PMID 30258081)
- the compound results in increased positive regulation of cytosolic calcium ion concentration, in HCT116 Cells (PMID 30258081)
- the compound inhibits the reaction [[Lapatinib results in decreased susceptibility to Lapatinib] which results in increased positive regulation of epithelial to mesenchymal transition], in Mammary Glands, Human, Cell Line, Tumor (PMID 26643609)
- the compound results in decreased positive regulation of epithelial to mesenchymal transition, in Mammary Glands, Human, Cell Line, Tumor (PMID 26643609)
- [the compound binds to Polyethyleneimine] which results in increased positive regulation of execution phase of apoptosis, in Lung, Cell Line, Tumor (PMID 25988281)
- the compound inhibits the reaction [[SLC5A5 protein results in increased positive regulation of iodide transport] which results in increased uptake of Iodides], in HEK293 Cells (PMID 32065294)
- the compound results in increased positive regulation of membrane potential, in Skin, Cell Line, Tumor (PMID 36870549)
- the compound results in increased positive regulation of oxidative phosphorylation uncoupler activity, in HCT116 Cells (PMID 30258081)
- TP53 gene mutant form promotes the reaction [the compound results in increased positive regulation of oxidative phosphorylation uncoupler activity], in HCT116 Cells (PMID 30258081)
- N-(-4-(N-(biphenyl-2-ylmethyl)-N-2-methylpropylamino)- 1-(2-(2,4-difluorobenzoyl)benzoyl)pyrrolidin- 2-yl)methyl-3-(4-(2,4-dioxothiazolidin-5-ylidenemethyl) phenyl)acrylamide inhibits the reaction [the compound results in increased positive regulation of phosphatidylserine exposure on apoptotic cell surface], in HCT116 Cells (PMID 30258081)
- the compound results in increased positive regulation of phosphatidylserine exposure on apoptotic cell surface, in HCT116 Cells (PMID 30258081)
- pyrrophenone inhibits the reaction [the compound results in increased positive regulation of phosphatidylserine exposure on apoptotic cell surface], in HCT116 Cells (PMID 30258081)
- TP53 gene mutant form promotes the reaction [the compound results in increased positive regulation of phosphatidylserine exposure on apoptotic cell surface], in HCT116 Cells (PMID 30258081)
- the compound results in increased positive regulation of protein ubiquitination, in T-Lymphocytes, Cell Line, Transformed (PMID 26116531)
- the compound results in increased positive regulation of reactive oxygen species biosynthetic process, in Synovial Membrane, Fibroblasts, Cells, Cultured (PMID 26703449)
- ALOX12B protein inhibits the reaction [the compound results in increased positive regulation of release of cytochrome c from mitochondria], in HCT116 Cells (PMID 30258081)
- ALOX5 protein inhibits the reaction [the compound results in increased positive regulation of release of cytochrome c from mitochondria], in HCT116 Cells (PMID 30258081)
- N-(-4-(N-(biphenyl-2-ylmethyl)-N-2-methylpropylamino)- 1-(2-(2,4-difluorobenzoyl)benzoyl)pyrrolidin- 2-yl)methyl-3-(4-(2,4-dioxothiazolidin-5-ylidenemethyl) phenyl)acrylamide inhibits the reaction [the compound results in increased positive regulation of release of cytochrome c from mitochondria], in HCT116 Cells (PMID 30258081)
- the compound results in increased positive regulation of release of cytochrome c from mitochondria, in Synovial Membrane, Fibroblasts, Cells, Cultured (PMID 26703449)
- the compound results in increased positive regulation of release of cytochrome c from mitochondria, in HCT116 Cells (PMID 30258081)
- pyrrophenone inhibits the reaction [the compound results in increased positive regulation of release of cytochrome c from mitochondria], in HCT116 Cells (PMID 30258081)
- TP53 gene mutant form promotes the reaction [the compound results in increased positive regulation of release of cytochrome c from mitochondria], in HCT116 Cells (PMID 30258081)
- [Sorafenib results in increased positive regulation of response to drug] which results in increased susceptibility to the compound analog, in Liver, Cell Line, Tumor (PMID 28284560)
- the compound affects protein import into nucleus, in Pancreas, Cell Line, Tumor (PMID 35115509)
- [the compound affects protein import into nucleus] which results in decreased import of CTNNB1 protein, in Pancreas, Cell Line, Tumor (PMID 35115509)
- the compound inhibits the reaction [Adenosine Triphosphate results in increased pseudopodium assembly], in MCF-7 Cells, Pseudopodia (PMID 29733962)
- the compound affects pyruvate metabolic process, in Neurons, Cell Line, Transformed, Intracellular Space (PMID 36318118)
- [the compound affects pyruvate metabolic process] which results in increased abundance of Pyruvic Acid, in Neurons, Cell Line, Transformed, Intracellular Space (PMID 36318118)
- the compound analog results in increased response to antineoplastic agent, in Liver, Tumor Cells, Cultured (PMID 28284560)
- [the compound analog results in increased response to antineoplastic agent] which results in increased susceptibility to Sorafenib, in Liver, Tumor Cells, Cultured (PMID 28284560)
- Acetylcysteine inhibits the reaction [the compound results in increased response to oxidative stress], in HL-60 Cells (PMID 20215516)
- the compound results in increased response to oxidative stress, in HL-60 Cells (PMID 20215516)
- the compound promotes the reaction [FGF2 protein results in increased stem cell differentiation], in Neural Stem Cells (PMID 24945434)
- [the compound promotes the reaction [FGF2 protein results in increased stem cell differentiation]] which affects the localization of STAT3 protein modified form, in Neural Stem Cells (PMID 24945434)
- [the compound promotes the reaction [FGF2 protein results in increased stem cell differentiation]] which results in increased expression of MNX1 mRNA, in Neural Stem Cells (PMID 24945434)
- the compound affects succinate metabolic process, in Neurons, Cell Line, Transformed, Intracellular Space (PMID 36318118)
- [the compound affects succinate metabolic process] which results in increased abundance of Succinic Acid, in Neurons, Cell Line, Transformed, Intracellular Space (PMID 36318118)
- the compound results in decreased tube formation, in Tongue, Cell Line, Tumor (PMID 29251334)
- the compound promotes the reaction [Oxyclozanide promotes the reaction [Rafoxanide results in decreased viral life cycle]], in A549 Cells (PMID 30626902)
- the compound promotes the reaction [Oxyclozanide results in decreased viral life cycle], in A549 Cells (PMID 30626902)
- the compound promotes the reaction [Rafoxanide promotes the reaction [Oxyclozanide results in decreased viral life cycle]], in A549 Cells (PMID 30626902)
- the compound promotes the reaction [Rafoxanide results in decreased viral life cycle], in A549 Cells (PMID 30626902)
- the compound results in decreased viral life cycle, in A549 Cells (PMID 30626902)
- Oxyclozanide promotes the reaction [the compound promotes the reaction [Rafoxanide results in decreased viral life cycle]], in A549 Cells (PMID 30626902)
- Oxyclozanide promotes the reaction [the compound results in decreased viral life cycle], in A549 Cells (PMID 30626902)
- Oxyclozanide promotes the reaction [Rafoxanide promotes the reaction [the compound results in decreased viral life cycle]], in A549 Cells (PMID 30626902)
- Rafoxanide promotes the reaction [the compound promotes the reaction [Oxyclozanide results in decreased viral life cycle]], in A549 Cells (PMID 30626902)
- Rafoxanide promotes the reaction [the compound results in decreased viral life cycle], in A549 Cells (PMID 30626902)
- Rafoxanide promotes the reaction [Oxyclozanide promotes the reaction [the compound results in decreased viral life cycle]], in A549 Cells (PMID 30626902)
- CTNNB1 protein inhibits the reaction [the compound results in decreased wound healing, spreading of cells], in Pancreas, Cell Line, Tumor (PMID 35115509)
- Gemcitabine promotes the reaction [the compound results in decreased wound healing, spreading of cells], in Pancreas, Cell Line, Tumor (PMID 35115509)
- IGF1R protein affects the reaction [the compound results in decreased wound healing, spreading of cells], in Ovary, Cell Line, Tumor (PMID 27497986)
- MME protein inhibits the reaction [the compound results in decreased wound healing, spreading of cells], in Liver, Cell Line, Tumor (PMID 29480568)
- the compound inhibits the reaction [Adenosine Triphosphate results in increased wound healing, spreading of cells], in MCF-7 Cells (PMID 29733962)
- the compound promotes the reaction [Gemcitabine results in decreased wound healing, spreading of cells], in Pancreas, Cell Line, Tumor (PMID 35115509)
- the compound results in decreased wound healing, spreading of cells, in Ovary, Cell Line, Tumor (PMID 27497986)
- the compound results in decreased wound healing, spreading of cells, in Liver, Cell Line, Tumor (PMID 29480568)
- the compound results in decreased wound healing, spreading of cells, in Kidney, Cell Line, Tumor (PMID 29843133)
- the compound results in decreased wound healing, spreading of cells, in Pancreas, Cell Line, Tumor (PMID 35115509)
- [Ethanolamine results in increased xenobiotic transport] which results in increased uptake of and results in increased susceptibility to the compound, in Liver, Cell Line, Tumor (PMID 28284560)

Compound: Niclosamide (MeSH D009534)
